Pathway figure: NFKB: Roles and Regulation In Different CD4+ T cell subsets
Paper: NF-κB: Roles and Regulation In Different CD4+ T cell subsets. Hyunju Oh, et al. Immunol Rev. ;252(1):41-51. PMC3576882, F3
Candidate Homo sapiens genes, from OCR of the figure and alias matching: IKBKG, CHUK, IKBKB, IKBKE, TBK1, RELA, SYT1, GORASP1, WNK1, REL, CUX1, NFKB2, OAS3, PMEL, SART3, TPX2, SND1, ASCC2, RELB, CD40, ARHGEF7, ASCC1, H3P40, PSMA1, PSMA2, PSMA3, PSMA4, PSMA5, PSMA6, PSMA7, PSMA8, PSMB1, PSMB10, PSMB2, PSMB3, PSMB4, PSMB5, PSMB6, PSMB7, PSMB8, PSMB9, PSMC1, PSMC2, PSMC3, PSMC4, PSMC5, PSMC6, PSMD1, PSMD10, PSMD11, PSMD12, PSMD13, PSMD14, PSMD2, PSMD3, PSMD4, PSMD5, PSMD6, PSMD7, PSMD8, PSMD9, PSME1, PSME2, PSME3, PSMF1, SEM1, USP5, FKBP4, GTF2H4, PMPCB, PSIP1, H3P42

Caption: NF-κB activation occurs through two different pathways: canonical and noncanonical. In the canonical pathway, the IKK complex, composed of IKKα, IKKβ, and the regulatory subunit NEMO, phosphorylates IκB, leading to its ubiquitination and proteosomal degradation. A NF-κB dimer, which is comprised of p50, p65, or c-Rel, is released from IκB and translocates into the nucleus, where it binds to a κB-binding site for regulation of gene expression. In the noncanonical pathway, IKKα phosphorylates p100 resulting in its ubiquitination and partial processing into p52. A heterodimer of p52 and RelB translocates into the nucleus and binds to it binding sites. P, phosphorylation; Ub, ubiquitination.
